SynGO synapse annotation of Rps6ka1
GO-CAM causal activity model. Organism: Mus musculus.
Rationale: The protein co-purifies with post-synaptic densities in a purification scheme starting from juvenile mouse hippocampus, and is identified by mass spectrometry. - The protein is listed in Sup.Table S12 tab "other fractions". 19/09/2018 Pim - Protein mentioned on row 2808 of Suppl.Table.12. Experimental description: "juvenile mouse hippocampus"
Gene products: Rps6ka1

Annotated activities:
1. activity of Rps6ka1 [cell fractionation, mass spectrometry: PMID 25211037]
   occurs in: synapse (part of hippocampal formation) [PMID 25211037]